Participants:
- dideacetyl astellolide B: CHEBI:231785; formula C22H26O7, charge 0; SMILES C[C@]1(CO)CCC[C@]2(CO)C3=C(C[C@@H](OC(=O)c4ccc(O)cc4)[C@@H]12)C(=O)OC3
- acetyl-CoA [acetyl-CoA(4−)]: CHEBI:57288; formula C23H34N7O17P3S, charge -4; SMILES CC(=O)SCCNC(=O)CCNC(=O)[C@H](O)C(C)(C)COP(=O)([O-])OP(=O)([O-])OC[C@H]1O[C@@H](n2cnc3c(N)ncnc32)[C@H](O)[C@@H]1OP(=O)([O-])[O-]
- 14-deacetyl astellolide B: CHEBI:149668; formula C24H28O8, charge 0; SMILES CC(=O)OC[C@]12CCC[C@](C)(CO)[C@@H]1[C@H](OC(=O)c1ccc(O)cc1)CC1=C2COC1=O
- CoA [coenzyme A(4−)]: CHEBI:57287; formula C21H32N7O16P3S, charge -4; SMILES CC(C)(COP(=O)([O-])OP(=O)([O-])OC[C@H]1O[C@@H](n2cnc3c(N)ncnc32)[C@H](O)[C@@H]1OP(=O)([O-])[O-])[C@@H](O)C(=O)NCCC(=O)NCCS
Reaction SMILES (left to right): [H][C@@]12[C@H](OC(=O)C3=CC=C(O)C=C3)CC3=C(COC3=O)[C@@]1(CO)CCC[C@]2(C)CO.CC(=O)SCCNC(=O)CCNC(=O)[C@H](O)C(C)(C)COP(=O)([O-])OP(=O)([O-])OC[C@H]1O[C@@H](N2C=NC3=C2N=CN=C3N)[C@H](O)[C@@H]1OP(=O)([O-])[O-]>>[H][C@@]12[C@H](OC(=O)C3=CC=C(O)C=C3)CC3=C(COC3=O)[C@@]1(COC(C)=O)CCC[C@]2(C)CO.CC(C)(COP(=O)([O-])OP(=O)([O-])OC[C@H]1O[C@@H](N2C=NC3=C2N=CN=C3N)[C@H](O)[C@@H]1OP(=O)([O-])[O-])[C@@H](O)C(=O)NCCC(=O)NCCS
Status: approved, chemically balanced.

Enzymes curated in Swiss-Prot (1 proteins, 1 organisms):
- Aspergillus oryzae (strain ATCC 42149 / RIB 40) (Yellow koji mold): astGA, O-acetyltransferase astG (Q2UEK8; physiological direction left-to-right; experimental; PMID:27628599)

Literature: PMID:27628599

These participants make up RHEA:81079: dideacetyl astellolide B + acetyl-CoA = 14-deacetyl astellolide B + CoA
